ARID1B (AT-rich interaction domain 1B)
Homo sapiens, CollecTRI

Content: signed transcription factor to target gene interactions collected from curated and text-mined resources

Targets with no sign in the literature, counted as activated by default (5):
- NCAM1 (neural cell adhesion molecule 1): ExTRI; PMID 11301190
- TNFRSF10B (TNF receptor superfamily member 10b): ExTRI; PMID 11301190
- IL2RA (interleukin 2 receptor subunit alpha): ExTRI; PMID 16034085
- CR2 (complement C3d receptor 2): ExTRI; PMID 19487031
- SMARCA4 (SWI/SNF related BAF chromatin remodeling complex subunit ATPase 4): ExTRI; PMID 22233809
